Reaction: CO2 + formyl-CoA = H(+) + oxalyl-CoA
Mass and charge balanced.
Compounds:
- CO2 (MNXM13; chebi:16526), CO2, charge 0, SMILES O=C=O
- formyl-CoA (MNXM738242; chebi:57376), C22H32N7O17P3S, charge -4, SMILES CC(C)(COP(=O)([O-])OP(=O)([O-])OC[C@H]1O[C@@H](N2C=NC3=C2N=CN=C3N)[C@H](O)[C@@H]1OP(=O)([O-])[O-])[C@@H](O)C(=O)NCCC(=O)NCCSC=O
- H(+) (MNXM1; mnx:PROTON), H, charge 1, SMILES [H+]
- oxalyl-CoA (MNXM618; chebi:57388), C23H31N7O19P3S, charge -5, SMILES CC(C)(COP(=O)([O-])OP(=O)([O-])OC[C@H]1O[C@@H](N2C=NC3=C2N=CN=C3N)[C@H](O)[C@@H]1OP(=O)([O-])[O-])[C@@H](O)C(=O)NCCC(=O)NCCSC(=O)C(=O)[O-]

The same reaction in each source database:
- BiGG: CO2 CO2 + Formyl-CoA(4-) = H+ + Oxalyl-CoA
- KEGG: Oxalyl-CoA <=> Formyl-CoA + CO2
- MetaCyc: oxalyl-CoA + H+ => formyl-CoA + CO2
- Rhea: oxalyl-CoA + H(+) = formyl-CoA + CO2
- SABIO-RK: Oxalyl-CoA = CO2 + Formyl-CoA
- ModelSEED: H+ + Oxalyl-CoA = CO2 + Formyl-CoA

Names: Oxalyl-CoA decarboxylase; oxalyl-CoA carboxy-lyase (formyl-CoA-forming); Oxalyl-CoA carboxy-lyase; R01908; oxalyl coenzyme A decarboxylase; oxalyl-CoA carboxy-lyase; oxalyl-CoA decarboxylase
EC numbers: 4.1.1.8 (oxalyl-CoA decarboxylase)
Source identifiers: BiGG OXCDC, KEGG R01908, MetaCyc OXALYL-COA-DECARBOXYLASE-RXN, Rhea 19333, SABIO-RK 1962, ModelSEED rxn01395
MetaNetX MNXR102239
